Mimiviridae putative DNA-directed RNA polymerase subunit Rpb7
KEGG ortholog K26668

Functional classification
KEGG Orthology (KO) > Not Included in Pathway or Brite > Unclassified: genetic information processing > Viral proteins
